Pathway: L-arabinose degradation via L-ribulose
Organism: Yersinia pseudotuberculosis serotype O:1b (strain IP 31758)

Class: Carbohydrate degradation

Sub-pathway: D-xylulose 5-phosphate from L-arabinose (bacterial route)
Step 1 of 3: L-arabinose isomerase, gene araA (YpsIP31758_1887), UniProt A7FHY4, EC 5.3.1.4
  beta-L-arabinopyranose = L-ribulose [RHEA:14821]
  Cofactors: Mn(2+)
  Evidence for the pathway: by sequence model
